Pathway: isopentenyl diphosphate biosynthesis via DXP pathway
Organism: Salinispora arenicola (strain CNS-205)

Class: Isoprenoid biosynthesis

Sub-pathway: isopentenyl diphosphate from 1-deoxy-D-xylulose 5-phosphate
Step 3 of 6: 4-diphosphocytidyl-2-C-methyl-D-erythritol kinase, gene ispE (Sare_0727), UniProt A8M223, EC 2.7.1.148
  4-CDP-2-C-methyl-D-erythritol + ATP = 4-CDP-2-C-methyl-D-erythritol 2-phosphate + ADP + H(+) [RHEA:18437]
  Function: Catalyzes the phosphorylation of the position 2 hydroxy group of 4-diphosphocytidyl-2C-methyl-D-erythritol.
  Evidence for the pathway: by sequence model
Step 4 of 6: 2-C-methyl-D-erythritol 2,4-cyclodiphosphate synthase, gene ispF (Sare_4690), UniProt A8M7S7, EC 4.6.1.12
  4-CDP-2-C-methyl-D-erythritol 2-phosphate = 2-C-methyl-D-erythritol 2,4-cyclic diphosphate + CMP [RHEA:23864]
  Cofactors: a divalent metal cation
  Evidence for the pathway: by sequence model
Step 5 of 6: 4-hydroxy-3-methylbut-2-en-1-yl diphosphate synthase (flavodoxin), gene ispG (Sare_1304), UniProt A8M723, EC 1.17.7.3
  (2E)-4-hydroxy-3-methylbut-2-enyl diphosphate + oxidized [flavodoxin] + H2O + 2 H(+) = 2-C-methyl-D-erythritol 2,4-cyclic diphosphate + reduced [flavodoxin] [RHEA:43604]
  Cofactors: [4Fe-4S] cluster
  Function: Converts 2C-methyl-D-erythritol 2,4-cyclodiphosphate (ME-2,4cPP) into 1-hydroxy-2-methyl-2-(E)-butenyl 4-diphosphate.
  Evidence for the pathway: by sequence model
